pyrimidine ribonucleosides salvage II (MetaCyc pathway)

4 reactions in ModelSEED biochemistry, ordered through shared intermediates.

1. H2O + H+ + Cytidine => NH3 + Uridine
  Cytidine aminohydrolase, rxn01368; EC 3.5.4.5; dG'0 -3.8 +/- 0.8 kcal/mol (openTECR)
2. H2O + Uridine => Uracil + D-Ribose
  Uridine ribohydrolase, rxn00797; EC 3.2.2.3, 3.2.2.8; dG'0 -5.1 +/- 0.6 kcal/mol (eQuilibrator)
3. H2O + Uridine => Uracil + beta-D-Ribofuranose
  Uridine ribohydrolase, rxn15118; EC 3.2.2.3; dG'0 -7.5 +/- 0.7 kcal/mol (eQuilibrator)
4. H2O + Uridine => Uracil + RIBOSE
  uridine nucleosidase, rxn27430; EC 3.2.2.3; dG'0 -7.1 +/- 0.6 kcal/mol (eQuilibrator)

Classes: Pyrimidine Ribonucleoside Degradation; Pyrimidine Nucleotide Degradation; Pyrimidine Nucleotide Salvage; Pyrimidine Nucleotide Biosynthesis; Nucleoside and Nucleotide Biosynthesis; Nucleoside and Nucleotide Degradation; Degradation/Utilization/Assimilation

Contained in: superpathway of pyrimidine ribonucleosides salvage